MNXR203144: reaction in the MetaNetX namespace

Reaction: CMP (MNXM1103302) + H(+) (MNXM1) + 1-O-hexadecyl-2-(9Z-octadecenoyl)-sn-glycero-3-phosphoethanolamine (MNXM72841) = CDP-ethanolamine (MNXM1103456) + 1-O-hexadecyl-2-(9Z-octadecenoyl)-sn-glycerol (MNXM32931)
Mass and charge balanced.
Compounds:
- CMP (MNXM1103302; chebi:60377), C9H12N3O8P, charge -2, SMILES NC1=NC(=O)N([C@@H]2O[C@H](COP(=O)([O-])[O-])[C@@H](O)[C@H]2O)C=C1
- H(+) (MNXM1; mnx:PROTON), H, charge 1, SMILES [H+]
- 1-O-hexadecyl-2-(9Z-octadecenoyl)-sn-glycero-3-phosphoethanolamine (MNXM72841; chebi:231464), C39H78NO7P, charge 0, SMILES CCCCCCCC/C=C\CCCCCCCC(=O)O[C@H](COCCCCCCCCCCCCCCCC)COP(=O)([O-])OCC[NH3+]
- CDP-ethanolamine (MNXM1103456; chebi:57876), C11H19N4O11P2, charge -1, SMILES NC1=NC(=O)N([C@@H]2O[C@H](COP(=O)([O-])OP(=O)([O-])OCC[NH3+])[C@@H](O)[C@H]2O)C=C1
- 1-O-hexadecyl-2-(9Z-octadecenoyl)-sn-glycerol (MNXM32931; chebi:77185), C37H72O4, charge 0, SMILES CCCCCCCC/C=C\CCCCCCCC(=O)O[C@@H](CO)COCCCCCCCCCCCCCCCC

The same reaction in each source database:
- Rhea 80243: 1-O-hexadecyl-2-(9Z-octadecenoyl)-sn-glycerol + CDP-ethanolamine = 1-O-hexadecyl-2-(9Z-octadecenoyl)-sn-glycero-3-phosphoethanolamine + CMP + H(+)
